Bacterial arginine metabolism via the ADS (arginine deiminase system), which is a 3-enzyme pathway (AD, arginine deiminase; COT, catabolic ornithine transcarbamylase; and CK, catabolic carbamate kinase)
Approaches to Modulate Biofilm Ecology. Marcelle M. Nascimento. Dent Clin North Am. ;63(4):581-594. PMC6980328, F4

Bacterial arginine metabolism via the ADS (arginine deiminase system), which is a 3-enzyme pathway (AD, arginine deiminase; COT, catabolic ornithine transcarbamylase; and CK, catabolic carbamate kinase). The major sources of arginine (L-arginine) for oral bacteria are: diet (fruits, vegetables, and animal sources), arginine as salivary peptides, de novo arginine synthesis from citrulline via protein turnover by the human body, use of oral care products (eg, toothpastes) and mints, and arginine supplements (eg, L-arginine capsules and protein shakes). Ammonia production via ADS results in increased pH values of the bacterial cytoplasmic and supragingival oral biofilms.
